One subsystem of iUMN146_1321, a genome-scale metabolic model of Escherichia coli UM146: 10 reactions and 13 genes.

1. Alanine racemase, EC 5.1.1.1
   L-Alanine ⇌ D-Alanine  (cytosol)
   Genes: dadX [UM146_11135] or alr [UM146_20395]

2. D-Amino acid dehydrogenase, EC 1.4.99.1
   D-Alanine + FAD + H2O → FADH2 + Ammonium + Pyruvate  (cytosol)
   Genes: UM146_11140

3. L-alanine transaminase, EC 2.6.1.2
   2-Oxoglutarate + L-Alanine ⇌ L-Glutamate + Pyruvate  (cytosol)
   Genes: UM146_05365 or UM146_04705

4. Aspartate transaminase, EC 2.6.1.1
   2-Oxoglutarate + L-Aspartate ⇌ L-Glutamate + Oxaloacetate  (cytosol)
   Genes: UM146_12910

5. L-asparaginase, EC 3.5.1.38, 3.5.5.4, 3.5.1.1
   L-Asparagine + H2O → L-Aspartate + Ammonium  (periplasm)
   Genes: ansB [UM146_01730]

6. Valine-pyruvate aminotransferase, EC 2.6.1.66
   3-Methyl-2-oxobutanoate + L-Alanine → Pyruvate + L-Valine  (cytosol)
   Genes: avtA [UM146_18030]

7. L-asparaginase, EC 3.5.1.38, 3.5.5.4, 3.5.1.1
   L-Asparagine + H2O → L-Aspartate + Ammonium  (cytosol)
   Genes: ansA [UM146_08310] or UM146_13510

8. L-aspartase, EC 4.3.1.1
   L-Aspartate → Fumarate + Ammonium  (cytosol)
   Genes: aspA [UM146_20935]

9. Asparagine synthase (glutamine-hydrolysing), EC 6.3.5.4
   L-Aspartate + ATP + L-Glutamine + H2O → AMP + L-Asparagine + L-Glutamate + H+ + Diphosphate  (cytosol)
   Genes: asnB [UM146_14235]

10. Asparagine synthetase, EC 6.3.1.1, 6.3.5.4
   L-Aspartate + ATP + Ammonium → AMP + L-Asparagine + H+ + Diphosphate  (cytosol)
   Genes: UM146_18910

Subsystem: Alanine and Aspartate Metabolism